Left side:
- 3-oxo-(23Z,26Z,29Z,32Z)-octatriacontatetraenoyl-CoA [(23Z,26Z,29Z,32Z)-3-oxooctatriacontatetraenoyl-CoA(4−)]: CHEBI:74294; formula C59H96N7O18P3S, charge -4; SMILES CCCCC/C=C\C/C=C\C/C=C\C/C=C\CCCCCCCCCCCCCCCCCCCC(=O)CC(=O)SCCNC(=O)CCNC(=O)[C@H](O)C(C)(C)COP(=O)([O-])OP(=O)([O-])OC[C@H]1O[C@@H](n2cnc3c(N)ncnc32)[C@H](O)[C@@H]1OP(=O)([O-])[O-]
- NADPH [NADPH(4−)]: CHEBI:57783; formula C21H26N7O17P3, charge -4; SMILES NC(=O)C1=CN([C@@H]2O[C@H](COP(=O)([O-])OP(=O)([O-])OC[C@H]3O[C@@H](n4cnc5c(N)ncnc54)[C@H](OP(=O)([O-])[O-])[C@@H]3O)[C@@H](O)[C@H]2O)C=CC1
- H(+) [hydron]: CHEBI:15378; formula H, charge 1; SMILES [H+]
Right side:
- (3R)-hydroxy-(23Z,26Z,29Z,32Z)-octatriacontatetraenoyl-CoA [(3R,23Z,26Z,29Z,32Z)-3-hydroxyoctatriacontatetraenoyl-CoA(4−)]: CHEBI:76440; formula C59H98N7O18P3S, charge -4; SMILES CCCCC/C=C\C/C=C\C/C=C\C/C=C\CCCCCCCCCCCCCCCCCCC[C@@H](O)CC(=O)SCCNC(=O)CCNC(=O)[C@H](O)C(C)(C)COP(=O)([O-])OP(=O)([O-])OC[C@H]1O[C@@H](n2cnc3c(N)ncnc32)[C@H](O)[C@@H]1OP(=O)([O-])[O-]
- NADP(+) [NADP(3−)]: CHEBI:58349; formula C21H25N7O17P3, charge -3; SMILES NC(=O)c1ccc[n+]([C@@H]2O[C@H](COP(=O)([O-])OP(=O)([O-])OC[C@H]3O[C@@H](n4cnc5c(N)ncnc54)[C@H](OP(=O)([O-])[O-])[C@@H]3O)[C@@H](O)[C@H]2O)c1
Reaction SMILES (left to right): CCCCC/C=C\C/C=C\C/C=C\C/C=C\CCCCCCCCCCCCCCCCCCCC(=O)CC(=O)SCCNC(=O)CCNC(=O)[C@H](O)C(C)(C)COP(=O)([O-])OP(=O)([O-])OC[C@H]1O[C@@H](N2C=NC3=C2N=CN=C3N)[C@H](O)[C@@H]1OP(=O)([O-])[O-].NC(=O)C1=CN([C@@H]2O[C@H](COP(=O)([O-])OP(=O)([O-])OC[C@H]3O[C@@H](N4C=NC5=C4N=CN=C5N)[C@H](OP(=O)([O-])[O-])[C@@H]3O)[C@@H](O)[C@H]2O)C=CC1.[H+]>>CCCCC/C=C\C/C=C\C/C=C\C/C=C\CCCCCCCCCCCCCCCCCCC[C@@H](O)CC(=O)SCCNC(=O)CCNC(=O)[C@H](O)C(C)(C)COP(=O)([O-])OP(=O)([O-])OC[C@H]1O[C@@H](N2C=NC3=C2N=CN=C3N)[C@H](O)[C@@H]1OP(=O)([O-])[O-].NC(=O)C1=CC=C[N+]([C@@H]2O[C@H](COP(=O)([O-])OP(=O)([O-])OC[C@H]3O[C@@H](N4C=NC5=C4N=CN=C5N)[C@H](OP(=O)([O-])[O-])[C@@H]3O)[C@@H](O)[C@H]2O)=C1
Status: approved, chemically balanced.

Literature: PMID:12482854

These participants make up RHEA:39419: 3-oxo-(23Z,26Z,29Z,32Z)-octatriacontatetraenoyl-CoA + NADPH + H(+) = (3R)-hydroxy-(23Z,26Z,29Z,32Z)-octatriacontatetraenoyl-CoA + NADP(+)
Gene Ontology function: GO:0018454 acetoacetyl-CoA reductase activity
Specific form of: a very-long-chain (3R)-3-hydroxyacyl-CoA + NADP(+) = a very-long-chain 3-oxoacyl-CoA + NADPH + H(+) (RHEA:48680)
